Regulon: ArgR regulon
Species: Vibrio cholerae O1 biovar eltor str. N16961
Database: RegPrecise 3
Biological process: Arginine biosynthesis; Arginine degradation
Effector: Arginine
Regulator family: ArgR
Regulator locus tag: VC0431
Regulog: ArgR - Vibrionales
Regulator type: Transcription factor
Regulation mode: repressor (activator)
Size: 15 genes in 7 operons
Method: comparative genomics reconstruction; positions are relative to the first gene's start codon

Regulated operons:
- artP-artI-artQ-artM. Site: ATTGCATAAAAATACGTT at -63 (score 4.3). Genes: artP (VCA0760): Arginine ABC transporter, ATP-binding protein; artI (VCA0759): Arginine ABC transporter, substrate-binding protein; artQ (VCA0758): Arginine ABC transporter, permease protein 1; artM (VCA0757): Arginine ABC transporter, permease protein 2.
- argC-argB-argG. Sites: AACACATATTAAATCACT at -110 (score 4.3); AGTGAATAAAAAAACAAT at -89 (score 4.4). Genes: argC (VC2644): N-acetyl-gamma-glutamyl-phosphate reductase (EC 1.2.1.38); argB (VC2643): Acetylglutamate kinase (EC 2.7.2.8); argG (VC2642): Argininosuccinate synthase (EC 6.3.4.5).
- argE. Sites: ATTGTTTTTTTATTCACT at -84 (score 4.3); AGTGATTTAATATGTGTT at -63 (score 4.1). Genes: argE (VC2645): Acetylornithine deacetylase (EC 3.5.1.16).
- argD-astA-astD. Sites: ATTGCATAAATAGTCGTT at -195 (score 4.3); AATAAATGTAAATACAAT at -115 (score 4.1). Genes: argD (VC2618): Acetylornithine aminotransferase (EC 2.6.1.11) / N-succinyl-L,L-diaminopimelate aminotransferase (EC 2.6.1.17) / Succinylornithine transaminase (EC 2.6.1.81); astA (VC2617): Arginine N-succinyltransferase (EC 2.3.1.109); astD (VC2616): Succinylglutamic semialdehyde dehydrogenase (EC 1.2.1.71).
- argA. Site: AAAGAATAAAAAGTCATT at -20 (score 4.5). Genes: argA (VC2316): N-acetylglutamate synthase (EC 2.3.1.1).
- carA-carB. Site: TTTGCAAAATAATTTATT at -47 (score 3.8). Genes: carA (VC2390): Carbamoyl-phosphate synthase small chain (EC 6.3.5.5); carB (VC2389): Carbamoyl-phosphate synthase large chain (EC 6.3.5.5).
- argF. Sites: ATTTAATTTAAAATATTT at -84 (score 3.4); TTTAATTTAAAATATTTA at -83 (score 3.8); TTAAAATATTTATTCACT at -77 (score 4.5); ATAGCATTTTCATGCTTT at -56 (score 3.7). Genes: argF (VC2508): Ornithine carbamoyltransferase (EC 2.1.3.3).
